N-acetylneuraminate degradation in Rhodopirellula baltica (strain DSM 10527 / NCIMB 13988 / SH1)

Class: Amino-sugar metabolism

Sub-pathway: D-fructose 6-phosphate from N-acetylneuraminate
Step 5 of 5: Glucosamine-6-phosphate deaminase, gene nagB (RB2532), UniProt Q7UVM5, EC 3.5.99.6
  alpha-D-glucosamine 6-phosphate + H2O = beta-D-fructose 6-phosphate + NH4(+) [RHEA:12172]
  Function: Catalyzes the reversible isomerization-deamination of glucosamine 6-phosphate (GlcN6P) to form fructose 6-phosphate (Fru6P) and ammonium ion.
  Evidence for the pathway: by sequence model
